# SLC29A2
Organism: Homo sapiens
Identifier: Q14542
Protein name: Equilibrative nucleoside transporter 2

Regulation collected from pathway and interaction resources:
1. Small molecules without a cited paper, each acts on SLC29A2: 60750, 667490 [CancerDrugsDB]

Intercellular roles and location: cell surface, cell surface ligand, extracellular, intracellular, plasma membrane, plasma membrane transmembrane, receptor, transmembrane, transporter